LSP1 (SGD:S000005925)
Organism: Saccharomyces cerevisiae S288C
Type: Gene Ontology causal activity model

Annotated activities:
- LSP1 has lipid binding [PMID 22123866]
- LSP1 acts causally upstream of or within membrane organization (happens during cell quiescence; input eisosome) [PMID 38096056]
- LSP1 acts in eisosome assembly [PMID 36601791]
- LSP1 acts in response to heat [PMID 15016821]
- LSP1 acts in endocytosis [PMID 16496001]
Other statements:
- LSP1 (located in cell periphery) [PMID 26928762]
- LSP1 (located in cytoplasm) [PMID 14562095]
- LSP1 (located in eisosome) [PMID 16496001]
- LSP1 (located in mitochondrial outer membrane) [PMID 16407407]
- LSP1 (located in mitochondrion) [PMID 24769239]
- LSP1 (located in plasma membrane) [PMID 16622836]